Caption: States of metabolic imbalance such as malnutrition and obesity have detrimental effects on the HPG axis, principally altering normal GnRH pulsatile release. Alterations in the levels and sensitivity to peripheral hormones and metabolic signals, including IGF-1, E2, leptin, and insulin, play a major role in the dysfunction of the HPG axis during chronic metabolic disturbances. PI3K is a major signaling pathway activated by the same upstream regulators that are affected during such states. In rodents, PI3K participates in the central control of sexual behavior and LH release. In this model altered PI3K signaling is linked to the negative effects that metabolic imbalance has on the HPG axis.
Paper: PI3K: An Attractive Candidate for the Central Integration of Metabolism and Reproduction. Maricedes Acosta-Martínez. Front Endocrinol (Lausanne). 2011;2:110. PMC3356143, Figure 2
Pathway figure: States of metabolic imbalance such as malnutrition and obesity have detrimental effects on the HPG axis, principally altering normal GnRH pulsatile release
